Drug: Efalizumab (USAN/INN)
KEGG drug D03959
Also called: Raptiva (TN)

## Properties
- Type: Monoclonal antibody

## Efficacy
- Antipsoriatic, Immunosuppressant, Anti-CD11a antibody

## Targets
- ITGAL (CD11A)

## Pathways of the targets
- Cell adhesion molecule (CAM) interaction (hsa04514)
- Natural killer cell mediated cytotoxicity (hsa04650)

## Classification
- Anatomical Therapeutic Chemical (ATC) classification > L ANTINEOPLASTIC AND IMMUNOMODULATING AGENTS > L04 IMMUNOSUPPRESSANTS > L04A IMMUNOSUPPRESSANTS > L04AG Monoclonal antibodies > L04AG02 Efalizumab
- Target-based classification of drugs > Cell surface molecules and ligands > Cell adhesion molecules: other families > Integrins > ITGAL (CD11A)

## Comment
- Treatment of transplant rejections
- ATC code: L04AG02

## Cross-references
- CAS: 214745-43-4
- PubChem: 47205946
- » Japanese version   » Back
